# RBX1 (part 1 of 2)
Organism: Homo sapiens

Complexes listed under this subunit:
1. RBX1, CUL5 [PDB; PDB:3dpl]
2. RBX1, CUL3 [SPIKE, hu.MAP]
3. RBX1, CUL1, ARIH1 [PDB; PDB:7b5s]
4. RBX1 x2, NEDD8, CUL9 x2 [PDB; PDB:8q7h]
5. RBX1 x2, CUL1 x2, GLMN x2 [PDB; PDB:4f52]
6. RBX1 x2, NEDD8 x2, CUL5 x2 [PDB; PDB:3dqv]
7. RBX1, CUL1, CAND1, DCUN1D1 [PDB; PDB:8or2]
8. RBX1 x6, CUL9 x6 [PDB; PDB:8rhz, PDB:8q7e]
9. Cullin 3-RBX1-Skp1: RBX1, SKP1, CUL3 [SIGNOR]
10. Cullin 7-RBX1-Skp1: RBX1, SKP1, CUL7 [SIGNOR]
11. UBE2D2, RBX1, SKP1, CUL1, BTRC [KEGG-MEDICUS]
12. RBX1, ERCC6, ERCC8, CUL4A, DDB1 [KEGG-MEDICUS]
13. ERCC6, RBX1, ERCC8, CUL4A, DDB1 [KEGG-MEDICUS]
14. UBE2D2, RBX1, SKP1, CUL1, FBXW11 [KEGG-MEDICUS]
15. KRAS, VHL, RBX1, CUL2, ELOC, ELOB [PDB; PDB:8qu8]
16. BRD4, VHL, RBX1, CUL2, ELOC, ELOB [PDB; PDB:8rwz]
17. WEE1, VHL, RBX1, CUL2, ELOC, ELOB [PDB; PDB:8wdk]
18. RBX1 x4, CUL1 x4 [PDB, hu.MAP; PDB:1ldj, PDB:3rtr]
19. BAF250b E3 ligase: RBX1, CUL2, ELOC, ARID1B [SIGNOR]
20. RBX1, SKP1, SKP2, CUL1, CAND1, DCUN1D1 [PDB; PDB:8or3]
21. CUL5-elongin-A-B-C-RBX1: RBX1, ELOA, ELOC, ELOB, CUL5 [SPIKE]
22. BACH1 x2, RBX1 x2, SKP1 x2, CUL1 x2, FBXL17 x2 [PDB; PDB:8ubu]
23. UBE2M x2, RBX1 x2, CUL1 x2, NEDD8 x2, DCUN1D1 x2 [PDB; PDB:4p5o]
24. PIK3R1 x2, RBX1 x2, CUL3 x2, KBTBD2 x2 [PDB; PDB:8h37, PDB:8h36]
25. HINT1-UBC3-RBX1 complex: CDC34, HINT1, RBX1 [CORUM; PMID 19112177]
26. RBX1 x2, CUL2 x2, ELOC x2, ELOB x2, PLD6, FEM1B x2 [PDB; PDB:9lky]
27. CDK2, CKS1B, RBX1, SKP1, SKP2, CUL1, CAND1 [PDB; PDB:8or4, PDB:8or0]
28. RBX1 x2, CUL2 x2, ELOC x2, ELOB x2, TOMM20 x4, FEM1B x4 [PDB; PDB:9j79]
29. RBX1 x2, MRPL28 x4, CUL2 x4, ELOC x4, ELOB x4, APPBP2 x4 [PDB; PDB:8jav]
30. CAND1-CUL2-RBX1 complex: RBX1, CUL2, CAND1 [CORUM, Compleat; PMID 12609982]
31. Cullin 1-RBX1-Skp1: RBX1, SKP1, CUL1 [CORUM, Compleat, SIGNOR; PMID 15118074]
32. CAND1-CUL4A-RBX1 complex: RBX1, CUL4A, CAND1 [CORUM, Compleat; PMID 12609982]
33. CAND1-CUL4B-RBX1 complex: RBX1, CUL4B, CAND1 [CORUM, Compleat; PMID 12609982]
34. 3M complex: OBSL1, TP53, RBX1, CUL7, CUL9, FBXW8, CCDC8 [CORUM; PMID 24793695]
35. RBX1 x2, CUL2 x2, CUX1 x2, ELOC x2, ELOB x2, FEM1B x2 [PDB; PDB:8wqf, PDB:8wqe]
36. COPS2, RBX1, GPS1, CUL2, ELOC, ELOB, COPS8, COPS4, COPS7B, COPS3 [PDB; PDB:6r7n]
37. RBX1 x2, CUL2 x2, ELOC x2, ELOB x2, NEDD8 x2, FEM1B x2 [PDB; PDB:8wqg, PDB:8wqc]
38. PRAME complex: RBX1, PRAME, CUL2, LAGE3, ELOC, ELOB, OSGEP [CORUM; PMID 22912744]
39. DCX DET1-COP1: RBX1, CUL4A, DDB1, DET1, COP1 [CORUM, Compleat, SIGNOR; PMID 14739464]
40. CAND1-CUL3-RBX1 complex: RBX1, CUL3, CAND1 [CORUM, Compleat, PDB; PMID 12609982; PDB:8h3q]
41. Ubiquitin E3 ligase (CDC34, CUL1, RBX1): CDC34, RBX1, CUL1 [CORUM, Compleat; PMID 11675391]
42. RBX1 x2, CUL2 x2, ELOC x2, ELOB x2, CCDC89 x2, FEM1B x2 [PDB; PDB:8wqh, PDB:8wqa, PDB:8wqb]
43. COPS2, RBX1, GPS1, CUL2, ELOC, ELOB, COPS6, COPS5, COPS8, COPS4, COPS7B, COPS3 [PDB; PDB:6r7h]
44. RBX1, SKP1, SKP2, CUL1, CAND1 [PDB; PDB:7zbz, PDB:7z8t, PDB:8cdj, PDB:7zbw, PDB:7z8v, PDB:8cdk]
45. Ubiquitin E3 ligase (CUL3, KLHL9, KLHL13, RBX1): RBX1, CUL3, KLHL9, KLHL13 [CORUM; PMID 17543862]
46. HT_DM_Cluster51: CELA2A, CTRB1, CTRL, RBX1, DMKN, CTRB2, SATL1, XPNPEP3 [Compleat; PMID 22036573]
47. CAND1-CUL1-RBX1 complex: RBX1, CUL1, CAND1 [CORUM, Compleat, PDB; PMID 15537541; PDB:1u6g, PDB:7z8r]
48. COPS2, RBX1, GPS1, CUL3, NEDD8, COPS6, KBTBD2 x2, COPS5, COPS8, COPS4, COPS7B, COPS3 [PDB; PDB:8h38]
49. Ubiquitin E3 ligase (CDT1, DDB1, CUL4A, RBX1): RBX1, CUL4A, DDB1, CDT1 [CORUM, Compleat; PMID 15448697]
50. COPS2, RBX1, GPS1, CUL3, COPS6, KBTBD2 x2, COPS5, COPS8, COPS4, COPS7B, COPS3 [PDB; PDB:8h3f, PDB:8h3a]
51. Ubiquitin E3 ligase (GLMN, FBXW8, SKP1A, RBX1): RBX1, SKP1, FBXW8, GLMN [CORUM, Compleat; PMID 12904573]
52. Ubiquitin E3 ligase (NIPA, SKP1A, CUL1, RBX1): RBX1, SKP1, CUL1, ZC3HC1 [CORUM, Compleat; PMID 16009132]
53. VHL, COPS2, RBX1, GPS1, CUL2, ELOC, ELOB, NEDD8, COPS6, COPS5, COPS8, COPS4, COPS7B, COPS3 [PDB; PDB:6r7f]
54. Ubiquitin E3 ligase (DDB1, CUL4A, RBX1): RBX1, CUL4A, DDB1 [CORUM, Compleat, SPIKE; PMID 16964240, 15448697]
55. Ubiquitin E3 ligase (Neurl2, Tceb1, Tceb2, Cul5, Rbx1): RBX1, ELOC, ELOB, CUL5, NEURL2 [Compleat; PMID 14960280]
56. CDC45, MCM3, MCM4, MCM5, MCM7, MCM2, RBX1, CUL2, MCM6, GINS1, ELOC, ELOB, LRR1, GINS4, GINS3, GINS2 [KEGG-MEDICUS]
57. Ubiquitin E3 ligase (WSB1, TCEB1, TCEB2, CUL5, RBX1): RBX1, ELOC, ELOB, CUL5, WSB1 [CORUM, Compleat; PMID 15965468]
58. DDB2 complex: COPS2, RBX1, GPS1, CUL4A, DDB1, COPS6, DDB2, COPS5, COPS8, COPS4, COPS7A, COPS3 [CORUM; PMID 12732143]
59. CSA complex: COPS2, RBX1, GPS1, ERCC8, CUL4A, DDB1, COPS6, COPS5, COPS8, COPS4, COPS7A, COPS3 [CORUM; PMID 12732143]
60. Ubiquitin E3 ligase (SMAD3, BTRC, CUL1, SKP1A, RBX1): RBX1, SKP1, SMAD3, CUL1, BTRC [CORUM, Compleat; PMID 11359933]
61. Ubiquitin E3 ligase (SKP1A, SKP2, CUL1, CKS1B, RBX1): CKS1B, RBX1, SKP1, SKP2, CUL1 [CORUM, Compleat; PMID 17409098]
62. Ubiquitin E3 ligase (DDB1, DDB2, CUL4A, CUL4B, RBX1): RBX1, CUL4A, CUL4B, DDB1, DDB2 [CORUM, Compleat; PMID 16678110]
63. nuclear ubiquitin ligase complex: RBX1, SKP1, CUL1, CUL2, AMN1, FBXL20, FBXL15, RNF7, FBXL2 [Compleat; PMID 14747994]
64. Cul4A-RING ubiquitin ligase complex: RBX1, ERCC8, CUL4A, DDB1, TRPC4AP, CRBN, DTL [Compleat; PMID 17085480, 12732143]
65. CRL3 E3 ubiquitin ligase complex, KBTBD8 variant: RBX1 x2, CUL3 x2, KBTBD8 x2 [ComplexPortal; PMID 14755292, 26399832]
66. CRL3 E3 ubiquitin ligase complex, KBTBD3 variant: RBX1 x2, CUL3 x2, KBTBD3 x2 [ComplexPortal; PMID 31898230, 14755292]
67. CRL3 E3 ubiquitin ligase complex, KBTBD4 variant: RBX1 x2, CUL3 x2, KBTBD4 x2 [ComplexPortal; PMID 37628845, 14755292]
68. Ubiquitin E3 ligase (SKP1A, FBXW8, CUL7, RBX1): RBX1, SKP1, CUL7, FBXW8 [CORUM, Compleat, PDB; PMID 12481031; PDB:7z8b]
69. CRL4-DCAF7 E3 ubiquitin ligase complex, CUL4B variant : DCAF7, RBX1, CUL4B, DDB1 [ComplexPortal; PMID 14755292, 16949367]
70. CRL4-DCAF1 E3 ubiquitin ligase complex, CUL4B variant : RBX1, CUL4B, DDB1, DCAF1 [ComplexPortal; PMID 34595758, 14755292]
71. CRL4-DCAF7 E3 ubiquitin ligase complex, CUL4A variant : DCAF7, RBX1, CUL4A, DDB1 [ComplexPortal; PMID 14755292, 16949367]
72. SCF E3 ubiquitin ligase complex, FBXW9 variant: RBX1, SKP1, CUL1, FBXW9 [ComplexPortal; PMID 14755292, 15520277; PDB:1LDJ]
73. Ubiquitin E3 ligase (CDC34, NEDD8, BTRC, CUL1, SKP1A, RBX1): RBX1, SKP1, CUL1, NEDD8, BTRC [CORUM, Compleat; PMID 10713156]
74. Ubiquitin E3 ligase (AHR, ARNT, DDB1, TBL3, CUL4B, RBX1): ARNT, AHR, RBX1, TBL3, CUL4B, DDB1 [CORUM, Compleat; PMID 17392787]
75. CSA complex: COPS2, RBX1, GPS1, ERCC8, CUL4A, DDB1, COPS6, COPS5, COPS8, COPS4, COPS7B, COPS7A, COPS3 [Compleat; PMID 12732143]
76. DDB2 complex: COPS2, RBX1, GPS1, CUL4A, DDB1, COPS6, DDB2, COPS5, COPS8, COPS4, COPS7B, COPS7A, COPS3 [Compleat; PMID 12732143]
77. Cullin4-RBX1-DDB1: RBX1, CUL4A, DDB1, CRBN [CORUM, ComplexPortal, SIGNOR; PMID 25108355, 35101445, 14755292, 34553266, 20223979]
78. CRL4-CRBN E3 ubiquitin ligase complex, CUL4B variant : RBX1, CUL4B, DDB1, CRBN [ComplexPortal; PMID 14755292, 34553266, 25108355]
79. CRL4-DDB2 E3 ubiquitin ligase complex, CUL4B variant : RBX1, CUL4B, DDB1, DDB2 [ComplexPortal; PMID 14755292, 22118460; PDB:4a0l]
80. CRL3 E3 ubiquitin ligase complex, KBTBD6-KBTBD7 variant: RBX1 x2, CUL3 x2, KBTBD6, KBTBD7 [ComplexPortal; PMID 25684205, 14755292]
81. CRL4-ERCC8 E3 ubiquitin ligase complex, CUL4B variant: RBX1, ERCC8, CUL4B, DDB1 [ComplexPortal; PMID 14755292, 22118460; PDB:4A11]
82. CSA-POLIIa complex: POLR2A, COPS2, RBX1, GPS1, ERCC8, CUL4A, DDB1, COPS6, COPS5, COPS8, COPS4, COPS7A, COPS3 [CORUM; PMID 12732143]
83. CRL4-DCAF13 E3 ubiquitin ligase complex, CUL4A variant : RBX1, CUL4A, DDB1, DCAF13 [ComplexPortal; PMID 14755292, 30111536, 16949367]
84. CRL4-DCAF13 E3 ubiquitin ligase complex, CUL4B variant : RBX1, CUL4B, DDB1, DCAF13 [ComplexPortal; PMID 14755292, 30111536, 16949367]
85. CRL3 E3 ubiquitin ligase complex, IPP variant : RBX1 x2, CUL3 x2, IPP x2 [ComplexPortal; PMID 29249570, 14755292, 35580799, 24959344]
86. CRL4-DCAF17 E3 ubiquitin ligase complex, CUL4A variant : RBX1, CUL4A, DDB1, DCAF17 [ComplexPortal; PMID 29907856, 14755292, 16949367]
87. CRL4-AMBRA1 E3 ubiquitin ligase complex, CUL4B variant : RBX1, CUL4B, DDB1, AMBRA1 [ComplexPortal; PMID 14755292, 25499913, 33854239]
88. CRL4-DCAF10 E3 ubiquitin ligase complex, CUL4A variant : RBX1, CUL4A, DDB1, DCAF10 [ComplexPortal; PMID 14755292, 33898171, 16949367]
89. CRL4-AMBRA1 E3 ubiquitin ligase complex, CUL4A variant : RBX1, CUL4A, DDB1, AMBRA1 [ComplexPortal; PMID 14755292, 25499913, 33854239]
90. CRL4-DCAF10 E3 ubiquitin ligase complex, CUL4B variant : RBX1, CUL4B, DDB1, DCAF10 [ComplexPortal; PMID 14755292, 33898171, 16949367]
91. CRL4-DCAF17 E3 ubiquitin ligase complex, CUL4B variant : RBX1, CUL4B, DDB1, DCAF17 [ComplexPortal; PMID 29907856, 14755292, 16949367]
92. SCF E3 ubiquitin ligase complex, FBXW12 variant: RBX1, SKP1, CUL1, FBXW12 [ComplexPortal; PMID 14755292, 26171402, 15520277; PDB:1LDJ]
93. SCF E3 ubiquitin ligase complex, FBXO16 variant: RBX1, SKP1, CUL1, FBXO16 [ComplexPortal; PMID 14755292, 15520277, 34445249; PDB:1LDJ]
94. SCF E3 ubiquitin ligase complex, FBXO22 variant: RBX1, SKP1, CUL1, FBXO22 [ComplexPortal; PMID 14755292, 15520277, 34445249; PDB:1LDJ]
95. SCF E3 ubiquitin ligase complex, FBXW10 variant: RBX1, SKP1, CUL1, FBXW10 [ComplexPortal; PMID 20498703, 14755292, 15520277; PDB:1LDJ]
96. SCF E3 ubiquitin ligase complex, FBXO39 variant: RBX1, SKP1, CUL1, FBXO39 [ComplexPortal; PMID 14755292, 15520277, 34445249; PDB:1LDJ]
97. SCF E3 ubiquitin ligase complex, FBXO36 variant: RBX1, SKP1, CUL1, FBXO36 [ComplexPortal; PMID 14755292, 15520277, 34445249; PDB:1LDJ]
98. CRL3 E3 ubiquitin ligase complex, SPOPL variant: RBX1 x2, CUL3 x2, SPOPL x2 [ComplexPortal; PMID 23999291, 14755292, 37523046, 22632832]
99. CRL3 E3 ubiquitin ligase complex, KLHL4 variant : RBX1 x2, CUL3 x2, KLHL4 x2 [ComplexPortal; PMID 29249570, 14755292, 35580799, 24959344]
100. CRL3 E3 ubiquitin ligase complex, KLHL1 variant : RBX1 x2, CUL3 x2, KLHL1 x2 [ComplexPortal; PMID 29249570, 14755292, 35580799, 24959344]
101. CRL4-CDT2 E3 ubiquitin ligase complex, CUL4A variant : RBX1, CUL4A, DDB1, DTL [ComplexPortal; PMID 19332548, 14755292, 34068957, 16861906]
102. CRL3 E3 ubiquitin ligase complex, KLHL14 variant : RBX1 x2, CUL3 x2, KLHL14 x2 [ComplexPortal; PMID 29249570, 14755292, 35580799, 24959344]
103. CRL3 E3 ubiquitin ligase complex, KLHL26 variant : RBX1 x2, CUL3 x2, KLHL26 x2 [ComplexPortal; PMID 29249570, 14755292, 35580799, 24959344]
104. CRL3 E3 ubiquitin ligase complex, KLHL35 variant : RBX1 x2, CUL3 x2, KLHL35 x2 [ComplexPortal; PMID 29249570, 14755292, 35580799, 24959344]
105. CRL3 E3 ubiquitin ligase complex, KLHL28 variant : RBX1 x2, CUL3 x2, KLHL28 x2 [ComplexPortal; PMID 29249570, 14755292, 35580799, 24959344]
106. CRL3 E3 ubiquitin ligase complex, KLHL32 variant : RBX1 x2, CUL3 x2, KLHL32 x2 [ComplexPortal; PMID 29249570, 14755292, 35580799, 24959344]
107. CRL3 E3 ubiquitin ligase complex, KLHL29 variant : RBX1 x2, CUL3 x2, KLHL29 x2 [ComplexPortal; PMID 29249570, 14755292, 35580799, 24959344]
108. CRL3 E3 ubiquitin ligase complex, KLHL10 variant : RBX1 x2, CUL3 x2, KLHL10 x2 [ComplexPortal; PMID 29249570, 14755292, 35580799, 24959344]
109. CRL3 E3 ubiquitin ligase complex, KLHL30 variant : RBX1 x2, KLHL30 x2, CUL3 x2 [ComplexPortal; PMID 29249570, 14755292, 35580799, 24959344]
110. CRL3 E3 ubiquitin ligase complex, KLHL34 variant : RBX1 x2, CUL3 x2, KLHL34 x2 [ComplexPortal; PMID 29249570, 14755292, 35580799, 24959344]
111. CRL4-DCAF15 E3 ubiquitin ligase complex, CUL4A variant : RBX1, CUL4A, DDB1, DCAF15, DDA1 [ComplexPortal; PMID 14755292, 31693891; PDB:6DSZ]
112. CRL3 E3 ubiquitin ligase complex, KLHL36 variant : RBX1 x2, CUL3 x2, KLHL36 x2 [ComplexPortal; PMID 29249570, 14755292, 35580799, 24959344]
113. Cul4B-RING ubiquitin ligase complex: RBX1, CUL4B, DDB1, DTL [Compleat, ComplexPortal; PMID 18794347, 19332548, 14755292, 34068957, 16861906]
114. SCF E3 ubiquitin ligase complex, LMO7 variant: RBX1, SKP1, CUL1, LMO7 [ComplexPortal; PMID 33767426, 14755292, 15520277, 34445249; PDB:1LDJ]
115. CRL3 E3 ubiquitin ligase complex, KBTBD13 variant: KBTBD13 x2, RBX1 x2, CUL3 x2 [ComplexPortal; PMID 14755292, 36335629, 31671076, 22542517]
116. SCF E3 ubiquitin ligase complex, CCNF variant: CCNF, RBX1, SKP1, CUL1 [ComplexPortal; PMID 20596027, 14755292, 15520277, 34445249; PDB:1LDJ]
117. CRL4-DCAF4 E3 ubiquitin ligase complex, CUL4A variant : RBX1, CUL4A, DDB1, DCAF4 [ComplexPortal; PMID 14755292, 19966799, 30945288; PDB:3I8C]
118. CRL4-DCAF6 E3 ubiquitin ligase complex, CUL4A variant : RBX1, CUL4A, DDB1, DCAF6 [ComplexPortal; PMID 28212551, 14755292, 15784617; PDB:3I7O]
119. CRL4-DCAF5 E3 ubiquitin ligase complex, CUL4B variant : RBX1, CUL4B, DDB1, DCAF5 [ComplexPortal; PMID 14755292, 30442713, 29691401; PDB:3I89]
120. CRL4-DCAF14 E3 ubiquitin ligase complex, CUL4A variant : RBX1, CUL4A, DDB1, PHIP [ComplexPortal; PMID 33503431, 14755292, 30018425, 16949367]
121. CRL4-DCAF4 E3 ubiquitin ligase complex, CUL4B variant : RBX1, CUL4B, DDB1, DCAF4 [ComplexPortal; PMID 14755292, 19966799, 30945288; PDB:3I8C]
122. CRL4-DCAF6 E3 ubiquitin ligase complex, CUL4B variant : RBX1, CUL4B, DDB1, DCAF6 [ComplexPortal; PMID 28212551, 14755292, 15784617; PDB:3I7O]
123. CRL4-DCAF9 E3 ubiquitin ligase complex, CUL4B variant : RBX1, CUL4B, DDB1, WDTC1 [ComplexPortal; PMID 27113764, 14755292, 16949367; PDB:3I7N]
124. CRL4-ERCC8 E3 ubiquitin ligase complex, CUL4A variant : RBX1, ERCC8, CUL4A, DDB1 [ComplexPortal; PMID 14755292, 22118460, 12732143; PDB:4A11]
125. CRL4-DCAF5 E3 ubiquitin ligase complex, CUL4A variant : RBX1, CUL4A, DDB1, DCAF5 [ComplexPortal; PMID 14755292, 30442713, 29691401; PDB:3I89]
126. CRL4-DCAF14 E3 ubiquitin ligase complex, CUL4B variant : RBX1, CUL4B, DDB1, PHIP [ComplexPortal; PMID 33503431, 14755292, 30018425, 16949367]
127. CSA-POLIIa complex: POLR2A, COPS2, RBX1, GPS1, ERCC8, CUL4A, DDB1, COPS6, COPS5, COPS8, COPS4, COPS7B, COPS7A, COPS3 [Compleat; PMID 12732143]
128. SCF E3 ubiquitin ligase complex, FBXO5 variant: RBX1, SKP1, CUL1, FBXO5 [ComplexPortal; PMID 35634770, 14755292, 15520277, 34445249; PDB:1LDJ]
129. SCF E3 ubiquitin ligase complex, FBXO7 variant: RBX1, SKP1, CUL1, FBXO7 [ComplexPortal; PMID 14755292, 15520277, 36261086, 34445249; PDB:1LDJ]
130. SCF E3 ubiquitin ligase complex, FBXW2 variant: RBX1, SKP1, CUL1, FBXW2 [ComplexPortal; PMID 14755292, 15520277, 35414786, 34445249; PDB:1LDJ]
131. CRL4-DCAF11 E3 ubiquitin ligase complex, CUL4B variant : RBX1, CUL4B, DDB1, DCAF11 [ComplexPortal; PMID 31586112, 14755292, 16949367, 34758320]
132. CRL4-DCAF11 E3 ubiquitin ligase complex, CUL4A variant : RBX1, CUL4A, DDB1, DCAF11 [ComplexPortal; PMID 31586112, 14755292, 16949367, 34758320]
133. CRL4-DCAF16 E3 ubiquitin ligase complex, CUL4A variant : RBX1, CUL4A, DDB1, DCAF16 [ComplexPortal; PMID 14755292, 34720086, 33636084, 16949367]
134. CRL4-DCAF16 E3 ubiquitin ligase complex, CUL4B variant : RBX1, CUL4B, DDB1, DCAF16 [ComplexPortal; PMID 14755292, 34720086, 33636084, 16949367]
135. SCF E3 ubiquitin ligase complex, FBXO46 variant: RBX1, SKP1, CUL1, FBXO46 [ComplexPortal; PMID 15520277, 14755292, 34445249, 30171069; PDB:1LDJ]
136. SCF E3 ubiquitin ligase complex, FBXO25 variant: RBX1, SKP1, CUL1, FBXO25 [ComplexPortal; PMID 34513836, 14755292, 15520277, 34445249; PDB:1LDJ]
137. SCF E3 ubiquitin ligase complex, FBXO42 variant: RBX1, SKP1, CUL1, FBXO42 [ComplexPortal; PMID 36129980, 14755292, 15520277, 34445249; PDB:1LDJ]
138. SCF E3 ubiquitin ligase complex, FBXO38 variant: RBX1, SKP1, CUL1, FBXO38 [ComplexPortal; PMID 34445249, 14755292, 15520277, 35813202; PDB:1LDJ]
139. CRL3 E3 ubiquitin ligase complex, SPOP-SPOPL variant: SPOP, RBX1 x2, CUL3 x2, SPOPL [ComplexPortal; PMID 23999291, 14755292, 22632832; PDB:4EOZ]
140. SCF E3 ubiquitin ligase complex, FBXO34 variant: RBX1, SKP1, CUL1, FBXO34 [ComplexPortal; PMID 33842473, 14755292, 15520277, 34445249; PDB:1LDJ]
141. SCF E3 ubiquitin ligase complex, FBXO15 variant: RBX1, SKP1, CUL1, FBXO15 [ComplexPortal; PMID 24703837, 14755292, 15520277, 34445249; PDB:1LDJ]
142. SCF E3 ubiquitin ligase complex, FBXO33 variant: RBX1, SKP1, CUL1, FBXO33 [ComplexPortal; PMID 16797541, 14755292, 15520277, 34445249; PDB:1LDJ]
143. CRL3 E3 ubiquitin ligase complex, SPOP variant: SPOP x2, RBX1 x2, CUL3 x2 [ComplexPortal; PMID 23999291, 14755292, 36856266, 22632832; PDB:4EOZ]
144. SCF E3 ubiquitin ligase complex, FBXO30 variant: RBX1, SKP1, CUL1, FBXO30 [ComplexPortal; PMID 36799168, 14755292, 15520277, 34445249; PDB:1LDJ]
145. SCF E3 ubiquitin ligase complex, FBXO43 variant: RBX1, SKP1, CUL1, FBXO43 [ComplexPortal; PMID 36937431, 14755292, 15520277, 34445249; PDB:1LDJ]
146. SCF E3 ubiquitin ligase complex, FBXO21 variant: FBXO21, RBX1, SKP1, CUL1 [ComplexPortal; PMID 14755292, 26085330, 15520277, 34445249; PDB:1LDJ]
147. SCF E3 ubiquitin ligase complex, FBXO47 variant: RBX1, SKP1, CUL1, FBXO47 [ComplexPortal; PMID 14755292, 15520277, 35489071, 34445249; PDB:1LDJ]
148. SCF E3 ubiquitin ligase complex, FBXO41 variant: RBX1, SKP1, CUL1, FBXO41 [ComplexPortal; PMID 14755292, 35598880, 15520277, 34445249; PDB:1LDJ]
149. CRL3 E3 ubiquitin ligase complex, ENC1 variant : ENC1 x2, RBX1 x2, CUL3 x2 [ComplexPortal; PMID 35580799, 36504893, 29249570, 24959344, 14755292]
150. FEM1A-Elongin C-Elongin B E3 ubiquitin ligase complex: RBX1, CUL2, ELOC, ELOB, FEM1A [ComplexPortal; PMID 33398168, 27222660, 14755292, 22649776]